ZKSCAN5: pathway-derived functional interactions
Reactome functional interaction network. Organism: Homo sapiens.

ZKSCAN5 is acted on by [expression control] SP2, TCF7L2.